Text mining of the figure suggests these Homo sapiens genes: BMP2, BMP4, CNTF, MTOR, BMPR1B, BMPR1A, HES1, ID3, ID1, JUNB, SOCS3, SOX2, GFAP

Caption: Differentiation pathways of CSCs. A. The Bone morphogenic protein pathway, through the activation of the various bone morphogenic protein receptors increases the activity of PS-SMAD1/5/8, leading to an increase in Id1, Id3 and Hes1 expression, ultimately leading to differentiation. B. The STAT3 pathway is similarly activated by CNTF in a manner mediated by BMPR1B, also leading to differentiation. C. Inhibition of the mTOR pathway, either by direct inhibition with Rapamycin or by inhibition of the upstream PI3K pathway leads to decreased phosphorylation of p70S6K, also driving differentiation. D. As a result of the above pathways, the CSC differentiates, losing Nestin, Sox2 and Yb-1 expression and gaining GFAP
Paper: Glioblastoma Cancer Stem-like Cells – Implications for Pathogenesis and Treatment. Edjah Kweku-Ebura Nduom, et al. Cancer J. ;18(1):100-106. PMC3269658, F5
Pathway figure: Differentiation pathways of CSCs
